An enzyme

Reaction:
- ATP + (R)-4-phosphopantoate + beta-alanine = AMP + diphosphate + (R)-4'-phosphopantothenate

Reactions in KEGG:
- ATP + (R)-4-Phosphopantoate + beta-Alanine <=> AMP + Diphosphate + D-4'-Phosphopantothenate (R09379)

Substrates:
- ATP; (R)-4-phosphopantoate; beta-alanine

Products:
- AMP; diphosphate; (R)-4'-phosphopantothenate

Pathways:
- beta-Alanine metabolism (map00410)
- Pantothenate and CoA biosynthesis (map00770)
- Metabolic pathways (map01100)

The enzyme described above: 4-phosphopantoate---beta-alanine ligase
EC 6.3.2.36
Class: Ligases > Forming carbon-nitrogen bonds > Acid-D-amino-acid ligases (peptide synthases)
Systematic name: (R)-4-phosphopantoate:beta-alanine ligase (AMP-forming)
Also called: phosphopantothenate synthetase; TK1686 protein

Comment:
- The conversion of (R)-pantoate to (R)-4'-phosphopantothenate is part of the pathway leading to biosynthesis of 4'-phosphopantetheine, an essential cofactor of coenzyme A and acyl-carrier protein. In bacteria and eukaryotes this conversion is performed by condensation with beta-alanine, followed by phosphorylation (EC 6.3.2.1 [pantoate---beta-alanine ligase] and EC 2.7.1.33 [pantothenate kinase], respectively). In archaea the order of these two steps is reversed, and phosphorylation precedes condensation with beta-alanine. The two archaeal enzymes that catalyse this conversion are EC 2.7.1.169, pantoate kinase, and this enzyme.

Orthologs:
- 4-phosphopantoate---beta-alanine ligase (pps, K09722)

History:
- EC 6.3.2.36 created 2011

References:
- Yokooji Y et al. Pantoate kinase and phosphopantothenate synthetase, two novel enzymes necessary for CoA biosynthesis in the Archaea. J Biol Chem 284:28137-45 (2009) PMID:19666462
